IMP biosynthesis via de novo pathway in Bradyrhizobium sp. (strain ORS 278)

Class: Purine metabolism

Sub-pathway: 5-amino-1-(5-phospho-D-ribosyl)imidazole from N(2)-formyl-N(1)-(5-phospho-D-ribosyl)glycinamide
Step 1 of 2: Phosphoribosylformylglycinamidine synthase subunit PurL, gene purL (BRADO2785), UniProt A4YRR9, EC 6.3.5.3
  N(2)-formyl-N(1)-(5-phospho-beta-D-ribosyl)glycinamide + L-glutamine + ATP + H2O = 2-formamido-N(1)-(5-O-phospho-beta-D-ribosyl)acetamidine + L-glutamate + ADP + phosphate + H(+) [RHEA:17129]
  Location: Cytoplasm
  Evidence for the pathway: by sequence model
